A glycan

Properties:
* Mass: 324.3 (Asn)
* Composition: (Gal)1 (Glc)1 (Asn)1

Name of this glycan: (Gal)1 (Glc)1 (Asn)1
KEGG glycan G12462

Cross-references:
* CCSD
* GlyTouCan: G74621DY
* JCGGDB: JCGG-STR024886
